Organism: Rickettsia conorii (strain ATCC VR-613 / Malish 7)

Sub-pathway: CDP-diacylglycerol from sn-glycerol 3-phosphate
Step 3 of 3: Phosphatidate cytidylyltransferase, gene cdsA (RC0589), UniProt Q92I31, EC 2.7.7.41
  a 1,2-diacyl-sn-glycero-3-phosphate + CTP + H(+) => a CDP-1,2-diacyl-sn-glycerol + diphosphate [RHEA:16229]
  Location: Cell membrane; Multi-pass membrane protein
  Evidence for the pathway: by similarity

Pathway: CDP-diacylglycerol biosynthesis (phospholipid metabolism) in Rickettsia conorii (strain ATCC VR-613 / Malish 7).
